[histone H3]-lysine4 N-trimethyltransferase MLL1
KEGG ortholog K09186
Symbol: MLL1
EC: 2.1.1.354

[Reactions catalysed]
* Protein lysine + S-Adenosyl-L-methionine <=> Protein N6-methyl-L-lysine + S-Adenosyl-L-homocysteine (R03875)
* S-Adenosyl-L-methionine + Protein N6-methyl-L-lysine <=> S-Adenosyl-L-homocysteine + Protein N6,N6-dimethyl-L-lysine (R04866)
* S-Adenosyl-L-methionine + Protein N6,N6-dimethyl-L-lysine <=> S-Adenosyl-L-homocysteine + Protein N6,N6,N6-trimethyl-L-lysine (R04867)

[Pathways]
* Lysine degradation (map00310)
* Metabolic pathways (map01100)
* Cushing syndrome (map04934)
* Transcriptional misregulation in cancer (map05202)

[Diseases]
* B-cell acute lymphoblastic leukemia (H00001)
* T-cell acute lymphoblastic leukemia (H00002)
* Wiedemann-Steiner syndrome (H01879)

[Functional classification]
* KEGG Orthology (KO) > Brite Hierarchies > Protein families: genetic information processing > Transcription factors
* KEGG Orthology (KO) > Brite Hierarchies > Protein families: genetic information processing > Chromosome and associated proteins
* Enzymes > 2. Transferases > 2.1  Transferring one-carbon groups > 2.1.1  Methyltransferases > 2.1.1.354  [histone H3]-lysine4 N-trimethyltransferase
* Transcription factors > Eukaryotic type > Zinc finger > CXXC CpG-binding proteins
* Chromosome and associated proteins > Eukaryotic type > Histone modification proteins > HMTs (histone methyltransferases) > HKMTs (histone lysine methyltransferases)
* Chromosome and associated proteins > Eukaryotic type > Histone modification proteins > HMT complexes > MLL-HCF complex

[Genes in model organisms]
* Homo sapiens (human): KMT2A
* Mus musculus (house mouse): Kmt2a
* Drosophila melanogaster (fruit fly): trx
* Rattus norvegicus (rat): Kmt2a
* Danio rerio (zebrafish): kmt2a

[Cross-references]
* GO: 0042800

[References]
* Avdic V et al. Structural and biochemical insights into MLL1 core complex assembly. Structure 19:101-8 (2011) doi:10.1016/j.str.2010.09.022
* Ansari KI and Mandal SS. Mixed lineage leukemia: roles in gene expression, hormone signaling and mRNA processing. FEBS J 277:1790-804 (2010) doi:10.1111/j.1742-4658.2010.07606.x
* Nilson I et al. Exon/intron structure of the human ALL-1 (MLL) gene involved in translocations to chromosomal region 11q23 and acute leukaemias. Br J Haematol 93:966-72 (1996) PMID:8703835
